A compound

[Properties]
  Formula: C16H25NO2
  Exact mass: 263.1885
  Mol weight: 263.37

This compound is Tramadol.
KEGG compound C07153

[Comment]
  Same as: D08623

[Cross-references]
  CAS: 27203-92-5
  PubChem: 9362
  ChEBI: 75725 9648
  NIKKAJI: J244.454B
